acetyl phosphate
Oryctolagus cuniculus, Comparative Toxicogenomics Database, MeSH C011632

Interactions in context:
- [GAPDH protein co-treated with acetyl phosphate co-treated with NAD co-treated with Dithiothreitol] results in increased reduction of sodium arsenate analog (PMID 19474219)
- [GAPDH protein co-treated with acetyl phosphate co-treated with NAD co-treated with Glutathione] results in increased reduction of sodium arsenate analog (PMID 19474219)
- [GAPDH protein co-treated with acetyl phosphate co-treated with NAD co-treated with Mercaptoethanol] results in increased reduction of sodium arsenate analog (PMID 19474219)
- [GAPDH protein co-treated with acetyl phosphate co-treated with NAD co-treated with Succimer] results in increased reduction of sodium arsenate analog (PMID 19474219)
- [GAPDH protein co-treated with acetyl phosphate co-treated with NAD co-treated with Unithiol] results in increased reduction of sodium arsenate analog (PMID 19474219)
- heptelidic acid inhibits the reaction [[GAPDH protein co-treated with acetyl phosphate co-treated with NAD co-treated with Glutathione] results in increased reduction of sodium arsenate analog] (PMID 19474219)

Effects on cell and tissue processes:
- acetyl phosphate results in increased positive regulation of sequestering of calcium ion, in Muscle, Skeletal, Sarcoplasmic Reticulum, Intracellular Membranes (PMID 7673132)
- Sodium inhibits the reaction [acetyl phosphate results in increased positive regulation of sequestering of calcium ion], in Muscle, Skeletal, Sarcoplasmic Reticulum, Intracellular Membranes (PMID 7673132)
